TUFM: innate immunity interactions
Curated in InnateDB. Organism: Homo sapiens.

- ADRB2 interacts with TUFM (physical association). coimmunoprecipitation, epithelial cell, embryonic kidney cell line, PMID 23798571; affinity chromatography technology, PMID 23798571
- CDK2 interacts with TUFM (physical association). coimmunoprecipitation, embryonic stem cell line, PMID 21319273; affinity chromatography technology, PMID 21319273
- NDUFAF1 physically interacts with TUFM (physical interaction). tandem affinity purification, kidney cell line, PMID 17344420
- RNF2 interacts with TUFM (physical association). anti bait coimmunoprecipitation, epithelial cell, prostate gland, PMID 24457600; affinity chromatography technology, PMID 24457600
- SUZ12 interacts with TUFM (physical association). anti bait coimmunoprecipitation, epithelial cell, prostate gland, PMID 24457600; affinity chromatography technology, PMID 24457600
- TUFM interacts with ATG16L1 (physical association). anti tag coimmunoprecipitation, epithelial cell, embryonic kidney cell line, PMID 22749352
- TUFM interacts with NLRX1 (physical association). anti tag coimmunoprecipitation, epithelial cell, embryonic kidney cell line, PMID 22749352